Pathway figure: Lung fibrosis: Post-COVID-19 complications and evidences
Paper: Lung fibrosis: Post-COVID-19 complications and evidences. Rishabh Hirawat, et al. Int Immunopharmacol. 2022 Nov 4 ;116:109418-109418. PMC9633631, F4
Possible Homo sapiens genes, matched automatically to the figure's text: LATS1, LATS2, AXL, AREG, BIRC5, JAG1

Caption: YAP/TAZ Signalling pathway. In the active state, a kinase complex is formed between LATS1/2 and MST1/2 via stimulation of MOB, which inhibits the YAP/TAZ and further initiates nucleus transduction where YAP and TAZ bind with RUNX, TEAD whilst upregulating targeted genes CTGF, AXL, BIRC5, AREG, JAG1, that activates myofibroblasts ultimately exceeds ECM deposition.
